Relations of Homo sapiens SDCBP2 in Comparative Toxicogenomics Database, through Pathway Commons
Pathway Commons computed the links between genes from records about chemicals. Many just mean that two genes share a chemical or a treatment in the cited papers.

SDCBP2 has its expression controlled by PON1 [PMID 21673326].
SDCBP2 is affected by 2,2',4,4'-Tetrabromodiphenyl ether [PMID 19095052]; BKM120 [PMID 36139627]; CGP 52608 [PMID 28238834]; Licochalcone B [PMID 33647349]; Manganese [PMID 17175027]; N(alpha)-methyl-L-tryptophan [PMID 22595364, 31054353]; N-Nitrosopyrrolidine [PMID 32234424]; Resveratrol [PMID 23557933]; acetaldehyde [PMID 23416264]; aflatoxin B1 [PMID 22100608]; all-trans-retinoic acid [PMID 23830798]; aristolochic acid A [PMID 33212167]; benzo[a]pyrene [PMID 20064835, 21569818, 27901495, 32234424]; bis(2-chloroethyl) sulfide [PMID 25102026]; butan-1-ol [PMID 29432896]; caffeine [PMID 35688186]; calcitriol [PMID 21592394]; dioxygen [PMID 26516004]; ethanol [PMID 29432896]; hydrogen peroxide [PMID 20044591]; manganese(II) chloride [PMID 17175027]; sodium arsenite [PMID 24570342, 29361514]; sotorasib [PMID 36139627]; sunitinib [PMID 31533062]; testosterone [PMID 21592394].
SDCBP2 is affected by trametinib [PMID 36139627]; valproic acid [PMID 25979313, 29154799]; zoledronic acid [PMID 24714768].
SDCBP2 is in a complex with RORA.